Reaction: an oxyhemoglobin = deoxyhemoglobin + O2
Not balanced or not checked.
Compounds:
- an oxyhemoglobin (MNXM12556; metacycM:Oxyhemoglobins), C40H37FeN7O7*2, charge -1, SMILES [*]N[C@@H](CC1=CNC=[N+]1[Fe-2]123(O[O])N4C5=CC6=[N+]1C(=CC1=C(C=C)C(C)=C(C=C7C(C)=C(CCC(=O)[O-])C(=[N+]72)C=C4C(CCC(=O)[O-])=C5C)N13)C(C)=C6C=C)C([*])=O
- deoxyhemoglobin (MNXM4007; chebi:5656)
- O2 (MNXM735438; chebi:15379), O2, charge 0, SMILES O=O

The same reaction in each source database:
- KEGG: Hemoglobin + Oxygen <=> Oxyhemoglobin
- ModelSEED: O2 + Hemoglobin = Oxyhemoglobin

Names: R03682

Source identifiers: KEGG R03682, ModelSEED rxn06454
MetaNetX MNXR108337
